Drug: Nevadistinel (USAN)
KEGG drug D12553

Properties:
Formula: C15H18N2O3
Exact mass: 274.1317
Mol weight: 274.31

Efficacy:
Dementia therapeutic agent, NMDA receptor modulator

Pathways of the targets:
Neuroactive ligand-receptor interaction (hsa04080)
Alzheimer disease (hsa05010)
Pathways of neurodegeneration - multiple diseases (hsa05022)

Classification:
Target-based classification of drugs > Ion channels > Ligand-gated ion channels > Glutamate (ionotropic), NMDA > GRIN (NMDAR)

Comment:
Treatment of cognitive impairments in Parkinson's disease and dementia

Cross-references:
CAS: 2181816-92-0
PubChem: 497620966
